Target: nicotinamide N-methyltransferase
Class: enzyme
Family: Methyltransferases
Genes: human NNMT

Ligands:
1. NNMT inhibitor 14 [PMID: 35904556] (inhibitor, inhibition; pIC50 9.0; human; PMID 35904556)
2. NNMT inhibitor 14 [PMID: 35904556] (inhibitor, inhibition; pIC50 6.4; human; PMID 35904556)